Changes in gene expression in central carbon metabolism (A) and ergosterol synthesis (B)
Regulation of the Hypoxic Response in Candida albicans  . John M. Synnott, et al. Eukaryot Cell. 2010 Nov;9(11):1734-1746. PMC2976306, F7

Changes in gene expression in central carbon metabolism (A) and ergosterol synthesis (B). The oxygen-dependent part of the ergosterol pathway in highlighted with a gray box. The log fold change in expression is shown; genes with increased expression are shown in red, those with decreased expression are shown in green, and genes that were not detected or are not differentially expressed are shown in gray. Hyp, hypoxia; Keto, ketoconazole; CoA, coenzyme A.

Candidate Homo sapiens genes, from OCR of the figure and alias matching: GLG1, GPD1, GPD2, PGK1, ENO1, ENO2, MDH2, ACO1, IDH1, ERG, PES1
